Regulator: EP400 (E1A binding protein p400)
Species: Homo sapiens
Database: CollecTRI2
Regulator class: candidate transcription cofactor
Content: signed links from curated resources and from text mining of abstracts (ExTRI2); counts in brackets are statements of an increase or a decrease

Activated targets (8):
- MYC (MYC proto-oncogene, bHLH transcription factor): ExTRI2 (2 up, 0 down); PMID 19117980, 18413597, 16862175
- E2F1 (E2F transcription factor 1): ExTRI2 (2 up, 0 down); PMID 20460519
- INSM1 (INSM transcriptional repressor 1): ExTRI2; PMID 32284543
- KDM1A (lysine demethylase 1A): ExTRI2; PMID 32284543
- RCOR2 (REST corepressor 2): ExTRI2; PMID 32284543
- HES1 (hes family bHLH transcription factor 1): ExTRI2; PMID 21673954
- MYRF (myelin regulatory factor): ExTRI2; PMID 31081019
- FTH1 (ferritin heavy chain 1): ExTRI2; PMID 16611629

Repressed targets (5):
- CDKN1A (cyclin dependent kinase inhibitor 1A): ExTRI2 (0 up, 7 down); PMID 20351180, 15655109, 23349794, 16601686, 19234533, 21785598, 23146670, 17721438
- MDM4 (MDM4 regulator of p53): ExTRI2; PMID 30598450
- EGFR (epidermal growth factor receptor): ExTRI2 (0 up, 4 down); PMID 17486071
- KAT5 (lysine acetyltransferase 5): ExTRI2 (1 up, 2 down); PMID 23297341, 20351180, 18212047
- TP53 (tumor protein p53): ExTRI2 (1 up, 1 down); PMID 15655109, 15741165

Targets with no sign in the literature, given a positive sign by the database's default rules (3):
- CSNK1A1 (casein kinase 1 alpha 1): ExTRI2; PMID 30598450
- HLA-DRA (major histocompatibility complex, class II, DR alpha): ExTRI2; PMID 26871568
- MDM2 (MDM2 proto-oncogene): ExTRI2; PMID 30598450
